MNXR197911: (-)-bornane-2,5-dione,FMNH2:oxygen oxidoreductase (1,2-lactonizing)

Reaction: FMNH2 + (1S,4S)-bornane-2,5-dione + 2 H(+) + O2 = FMN + (1S,4S)-5-oxo-1,2-campholide + H2O
Mass and charge balanced.
EC numbers: 1.14.14.155 (3,6-diketocamphane 1,2-monooxygenase)

The same reaction in each source database:
- KEGG R12149 ((-)-bornane-2,5-dione,FMNH2:oxygen oxidoreductase (1,2-lactonizing)): (-)-Bornane-2,5-dione + Reduced FMN + Oxygen <=> (-)-5-Oxo-1,2-campholide + FMN + H2O
